MNXR121265: reaction in the MetaNetX namespace

Reaction: N(epsilon)-GMP-L-lysine residue + diphosphate + H(+) = GTP + a [DNA ligase]-L-lysine
Mass and charge balanced.
Compounds:
- N(epsilon)-GMP-L-lysine residue (MNXM1101106; chebi:138294), C16H23N7O8P*2, charge -1, SMILES [*]N[C@@H](CCCCNP(=O)([O-])OC[C@H]1O[C@@H](N2C=NC3=C2N=C(N)NC3=O)[C@H](O)[C@@H]1O)C([*])=O
- diphosphate (MNXM11; chebi:33019), HO7P2, charge -3, SMILES [H]OP(=O)([O-])OP(=O)([O-])[O-]
- H(+) (MNXM1; mnx:PROTON), H, charge 1, SMILES [H+]
- GTP (MNXM1103553; chebi:37565), C10H12N5O14P3, charge -4, SMILES NC1=NC2=C(N=CN2[C@@H]2O[C@H](COP(=O)([O-])OP(=O)([O-])OP(=O)([O-])[O-])[C@@H](O)[C@H]2O)C(=O)N1
- a [DNA ligase]-L-lysine (MNXM162742; metacycM:DNA-Ligase-L-lysine), C6H13N2O*2, charge 1, SMILES [*]N[C@@H](CCCC[NH3+])C([*])=O

The same reaction in each source database:
- MetaCyc RXN-17921: GTP + a [DNA ligase]-L-lysine => a [DNA ligase]-L-lysine-guanylate + diphosphate + H+
